Organism: Homo sapiens
Assembly: Heterotetramer

Components:
1. IGKC (Immunoglobulin kappa constant, UniProt P01834), 2 copies
2. IGHA1 (Immunoglobulin heavy constant alpha 1, UniProt P01876), 2 copies

Reactome: R-HSA-1479277
Evidence: biological system reconstruction evidence based on inference from background scientific knowledge used in manual assertion (ECO:0005547)
References: PMID 20176268

Complex: IgA1 - Ig kappa immunoglobulin complex, constant regions
Complex Portal accession: CPX-6955
Also called: IgA antibody complex

Membrane-bound or secreted glycoprotein produced by B lymphocytes. In the recognition phase of humoral immunity, the membrane-bound immunoglobulins serve as receptors which, upon binding of a specific antigen, trigger the clonal expansion and differentiation of B lymphocytes into immunoglobulin-secreting plasma cells. Secreted immunoglobulins (also known as antibodies) mediate the effector phase of humoral immunity, which results in the elimination of bound antigens. IgA is the major immunoglobulin class in body secretions such as saliva and breast milk and protects mucosal surfaces from toxins, virus and bacteria by direct neutralization or by prevention of binding to the mucosal surface. Predominantly a monomer in serum, secretory IgA, is a dimer (sometimes trimer and tetramer) associated with a J-chain (P01591) and another polypeptide chain, the secretory component polymeric Ig receptor, PIGR (P01833-PRO_0000014901).

Properties: Immunoglobulins consist of two heavy (H) and two light (L) chain subunits. All subunits both contain extracellular constant and variable domains; the variable domains are omitted from this entry as they are unique to each B cell. The antigen binding site is formed by three regions of sequence variability (the complementarity determining regions, or CDRs) of one heavy chain pairing with the three CDRs of its associated light chain. The variable domains are assembled by a process called V-(D)-J rearrangement and can then be subjected to somatic hypermutations which, after exposure to antigen and selection, allow affinity maturation for a particular antigen. Thus, each immunoglobulin has two antigen binding sites with remarkable affinity for a specific antigen. The CH3 domains of IgA have short tailpieces to which the J-chain binds via disulfide bonds whilst the secretory component is disulfide bonded to one of the CH2 domains of the dimer.

Gene Ontology: plasma membrane (GO:0005886); IgA immunoglobulin complex (GO:0071745); adaptive immune response (GO:0002250); antigen binding (GO:0003823); immunoglobulin receptor binding (GO:0034987); B cell receptor signaling pathway (GO:0050853); extracellular space (GO:0005615)